pentose phosphate pathway (oxidative branch) I

Organism: Saccharomyces cerevisiae S288C
Source: YeastCyc 27.5

Steps:
1. D-glucopyranose 6-phosphate + NADP+ => 6-phospho D-glucono-1,5-lactone + NADPH + H+ (EC 1.1.1.49; GLU6PDEHYDROG-RXN)
   enzyme: glucose-6-phosphate dehydrogenase, encoded by ZWF1 (YNL241C); evidence: experimental, PMID 2269430, 11557322, 12584194
2. 6-phospho D-glucono-1,5-lactone + H2O => H+ + D-gluconate 6-phosphate (EC 3.1.1.31; 6PGLUCONOLACT-RXN)
   enzyme: 6-phosphogluconolactonase, encoded by SOL4 (YGR248W), SOL3 (YHR163W)
3. D-gluconate 6-phosphate + NADP+ => D-ribulose 5-phosphate + CO2 + NADPH (EC 1.1.1.44; RXN-9952)
   enzyme: 6-phosphogluconate dehydrogenase, decarboxylating, encoded by GND1 (YHR183W)

Genes (6): ZWF1, SOL4, SOL3, GND1, SOL2, SOL1

Identifier: OXIDATIVEPENT-PWY
Pathway class: Pentose Phosphate Pathways
Part of: pentose phosphate pathway
Evidence: computational, experimental
References: PMID 1328471, 15454531, 2269430

Summary:
The reactions of the oxidative branch of the pentose phosphate pathway occur in the cytosol and are important for generating NADPH through the oxidative reduction of NADP+. NADPH is an important source of the reducing energy required by many enzymes in central biosynthetic pathways [PMID 8929392] [PMID 8910528] [PMID 9813062] [PMID 11298766] [PMID 1628611]. Although there are other biochemical pathways that generate NADPH in yeast, the pentose phosphate pathway is considered the major source of NADPH, and insufficient NADPH probably contributes to the fitness defects seen in mutants of the oxidative branch of the pentose phosphate pathway [PMID 12047390] [PMID 15960801]. Because NADPH is an essential cofactor for glutathione- and thioredoxin-dependent enzymes that defend cells against oxidative damage, the oxidative branch of the pentose phosphate pathway is also important for protecting yeast from oxidative stress [PMID 8929392][PMID 8910528][PMID 11557322][PMID 16179340]. 

Metabolism through the pentose phosphate pathway varies according to the metabolic needs of the cell [PMID 10803891] [PMID 15066826]. The first reaction of the oxidative branch of the pentose phosphate pathway is irreversible, and is the rate limiting reaction for the entire pentose phosphate pathway [PMID 12047390]. Although Zwf1p expression in yeast is essentially constitutive [PMID 16179340], Zwf1p activity is inhibited by NADPH and stimulated by processes that decrease the cytosolic levels of NADPH [PMID 3277619].
